homeobox protein Pnx
KEGG ortholog K27662
Symbol: PNX
